Pathway: lipoprotein biosynthesis (N-acyl transfer)
Organism: Pasteurella multocida (strain Pm70)

Class: Protein modification

Member: Apolipoprotein N-acyltransferase, gene lnt (PM1032), UniProt Q9CM14, EC 2.3.1.269
  N-terminal S-1,2-diacyl-sn-glyceryl-L-cysteinyl-[lipoprotein] + a glycerophospholipid = N-acyl-S-1,2-diacyl-sn-glyceryl-L-cysteinyl-[lipoprotein] + a 2-acyl-sn-glycero-3-phospholipid + H(+) [RHEA:48228]
  Location: Cell inner membrane; Multi-pass membrane protein
  Evidence for the pathway: by sequence model
